MNXR109486: ADP-alpha-D-glucose:sn-glycerol-3-phosphate 2-alpha-D-glucopyranosyltransferase

Reaction: ADP-alpha-D-glucose (MNXM1105977) + sn-glycerol 3-phosphate (MNXM66) = H(+) (MNXM1) + 2-O-(alpha-D-glucopyranosyl)-sn-glycerol 3-phosphate (MNXM2324) + ADP (MNXM40333)
Mass and charge balanced.
Compounds:
- ADP-alpha-D-glucose (MNXM1105977; chebi:57498), C16H23N5O15P2, charge -2, SMILES NC1=NC=NC2=C1N=CN2[C@@H]1O[C@H](COP(=O)([O-])OP(=O)([O-])O[C@H]2O[C@H](CO)[C@@H](O)[C@H](O)[C@H]2O)[C@@H](O)[C@H]1O
- sn-glycerol 3-phosphate (MNXM66; chebi:57597), C3H7O6P, charge -2, SMILES O=P([O-])([O-])OC[C@H](O)CO
- H(+) (MNXM1; mnx:PROTON), H, charge 1, SMILES [H+]
- 2-O-(alpha-D-glucopyranosyl)-sn-glycerol 3-phosphate (MNXM2324; chebi:87089), C9H17O11P, charge -2, SMILES O=P([O-])([O-])OC[C@@H](CO)O[C@H]1O[C@H](CO)[C@@H](O)[C@H](O)[C@H]1O
- ADP (MNXM40333; chebi:456216), C10H12N5O10P2, charge -3, SMILES NC1=NC=NC2=C1N=CN2[C@@H]1O[C@H](COP(=O)([O-])OP(=O)([O-])[O-])[C@@H](O)[C@H]1O
EC numbers: 2.4.1.213 (glucosylglycerol-phosphate synthase)

The same reaction in each source database:
- KEGG R05328 (ADP-alpha-D-glucose:sn-glycerol-3-phosphate 2-alpha-D-glucopyranosyltransferase): ADP-glucose + sn-Glycerol 3-phosphate <=> 2-(alpha-D-Glucosyl)-sn-glycerol 3-phosphate + ADP
- MetaCyc 2.4.1.213-RXN: ADP-alpha-D-glucose + sn-glycerol 3-phosphate => 2-O-(alpha-D-glucopyranosyl)-sn-glycerol 3-phosphate + ADP + H+
- Rhea 12881: ADP-alpha-D-glucose + sn-glycerol 3-phosphate = 2-O-(alpha-D-glucopyranosyl)-sn-glycerol 3-phosphate + ADP + H(+)
- ModelSEED rxn41581: Glycerol-3-phosphate + ADPglucose = ADP + 2-O-(alpha-D-glucopyranosyl)-sn-glycerol 3-phosphate
